Dietary n–3 and n–6 Polyunsaturated Fatty Acids in Inflammation and Cancerogenesis
Effects of Dietary n–3 and n–6 Polyunsaturated Fatty Acids in Inflammation and Cancerogenesis. Kamila P. Liput, et al. Int J Mol Sci. 2021 Jul;22(13):6965. PMC8268933, F3

The effects of PUFAs related to the steps involved in the carcinogenic process. In the first stage of carcinogenesis, initiation: PUFAs regulate reactive oxygen species generation; EPA and DHA increase mitochondrial membrane potential (ΔΨm); Peroxidized EPA and DHA suppress iNOS followed by nitric oxide (NO) production; The increased AA to DHA ratio inhibits ATP production. In the second stage, n–3 PUFAs, including ALA, EPA and its derivatives such as F4-Neuroprostanes (F4-NeuroPs), are able to inhibit cancer cell growth and proliferation. During the progression stage: n–3 PUFAs and PGE3 influence tumor progression by inhibiting neovascularization by decreasing MMP, HIF-1α, VEGF and Ang2. Moreover, n–3 PUFAs are able to inhibit tumor progression through ROS-dependent apoptosis of pro-tumorigenic tumor-associated macrophages (TAMs). On the other hand, the n–6 PUFAs derivative, PGE2, increases Ang2 and metaloproteinaase-9 (MMP-9) expression, followed by inducing angiogenesis. Metastasis is also regulated by PUFAs by inducing apoptosis and pyroptosis by caspase pathway activation. The specialized pro-resolving mediator, RvD1, is able to inhibit metastasis.

Automatic matches of the figure's words to Homo sapiens gene names (unchecked): BAX, CDK4, CDK6, CCND1, CXCR4, SERPINE1, MMP11, PLAT
